MNXR170420: reaction in the MetaNetX namespace

Reaction: reduced [NADPH--hemoprotein reductase] + O2 + a 12-oxojasmonyl-L-alpha-amino acid = oxidized [NADPH--hemoprotein reductase] + a 12-hydroxy-12-oxojasmonyl-L-alpha-amino acid + H2O
Not balanced or not checked.
Compounds:
- reduced [NADPH--hemoprotein reductase] (MNXM1090405; rheaG:11964)
- O2 (MNXM735438; chebi:15379), O2, charge 0, SMILES O=O
- a 12-oxojasmonyl-L-alpha-amino acid (MNXM742201; chebi:138463), C14H17NO5*, charge -1, SMILES [*][C@H](NC(=O)CC1CCC(=O)C1C/C=C\CC=O)C(=O)[O-]
- oxidized [NADPH--hemoprotein reductase] (MNXM1090406; rheaG:11965)
- a 12-hydroxy-12-oxojasmonyl-L-alpha-amino acid (MNXM742202; chebi:138464), C14H16NO6*, charge -2, SMILES [*][C@H](NC(=O)CC1CCC(=O)C1C/C=C\CC(=O)[O-])C(=O)[O-]
- H2O (WATER; mnx:WATER), H2O, charge 0, SMILES [H]O[H]

The same reaction in each source database:
- Rhea 55068: a 12-oxojasmonyl-L-alpha-amino acid + reduced [NADPH--hemoprotein reductase] + O2 = a 12-hydroxy-12-oxojasmonyl-L-alpha-amino acid + oxidized [NADPH--hemoprotein reductase] + H2O + 2 H(+)
